enabled by tbk1 Drer
Organism: Danio rerio
Type: Gene Ontology causal activity model
Gene products: tbk1

Activities:
1. activity of tbk1 [direct assay: PMID 33101307]
   is causally upstream of or within negative regulation of type I interferon production [direct assay: PMID 33101307]